# References for The Nisin (Nisin) Family (TC 1.C.20)

Allison, G.E., C. Fremaux, and T.R. Klaenhammer. (1994). Expansion of bacteriocin activity and host range upon complementation of two peptides encoded within the lactacin F operon. J. Bacteriol. 176: 2235-2241.
Breukink, E., H.E. van Heusden, P.J. Vollmerhaus, E. Swiezewska, L. Brunner, S. Walker, A.J.R. Heck, and B. de Kruijff. (2003). Lipid II is an intrinsic component of the pore induced by nisin in bacterial membranes. J. Biol. Chem. 278: 19898-19903.
Brötz, H., M. Josten, I. Wiedemann, U. Schneider, F. Götz, G. Bierbaum, and H.G. Sahl. (1998). Role of lipid-bound peptidoglycan precursors in the formation of pores by nisin, epidermin and other lantibiotics. Mol. Microbiol. 30: 317-327.
Diep, D.B., L.S. Hĺvarstein, and I.F. Nes. (1995). A bacteriocin-like peptide induces bacteriocin synthesis in Lactobacillus plantarum C11. Mol. Microbiol. 18: 631-639.
Drider D., G. Fimland, Y. Héchard, L.M. McMullen, H. Prévost. (2006). The continuing story of class IIa bacteriocins. Microbiol Mol Biol Rev. 70: 564-582.
Hasper, H.E., N.E. Kramer, J.L. Smith, J.D. Hillman, C. Zachariah, O.P. Kuipers, B. de Kruijff, and E. Breukink. (2006). An alternative bactericidal mechanism of action for lantibiotic peptides that target lipid II. Science 313: 1636-1637.
Klaenhammer, T.R. (1993). Genetics of bacteriocins produced by lactic acid bacteria. FEMS Microbiol. Rev. 12: 39-85.
McAuliffe, O., R.P. Ross, and C. Hill. (2001). Lantibiotics: structure, biosynthesis and mode of action. FEMS Microbiol. Rev. 25: 285-308.
Moll, G.N., W.N. Konings, and A.J.M. Driessen. (1999). Bacteriocins: mechanism of membrane insertion and pore formation. Antonie van Leeuwenhoek 76: 185-198.
Nes I.F., D.B. Diep, H. Holo H. (2007). Bacteriocin diversity in Streptococcus and Enterococcus. J Bacteriol. 189: 1189-1198.
Nes, I.F., D.B. Diep, L.S. Hĺvarstein, M.B. Brurberg, V. Eijsink, and H. Holo. (1996). Biosynthesis of bacteriocins in lactic acid bacteria. Antonie van Leeuwenhoek 70: 113-128.
Sahl, H.-G. and G. Bierbaum. (1998). Lantibiotics: biosynthesis and biological activities of uniquely modified peptides from Gram-positive bacteria. Annu. Rev. Microbiol. 52: 41-79.
Smith, L., H. Hasper, E. Breukink, J. Novak, J. Cerkasov, J.D. Hillman, S. Wilson-Stanford, and R.S. Orugunty. (2008). Elucidation of the antimicrobial mechanism of mutacin 1140. Biochem. 47: 3308-3314.
Venema, K., G. Venema, and J. Kok. (1995). Lactococcal bacteriocins: mode of action and immunity. Trends Microbiol. 3: 299-304.
Wiedemann, I., R. Benz, and H.-G. Sahl. (2004). Lipid II-mediated pore formation by the peptide antibiotic nisin: a black lipid membrane study. J. Bacteriol. 186: 3259-3261.